Hydrogen sulfide biosynthesis in Shewanella baltica (strain OS155 / ATCC BAA-1091)

Class: Sulfur metabolism

Sub-pathway: sulfite from sulfate
Step 1 of 3: Sulfate adenylyltransferase subunit 2, gene cysD (Sbal_3408), UniProt A3D822, EC 2.7.7.4
  sulfate + ATP + H(+) = adenosine 5'-phosphosulfate + diphosphate [RHEA:18133]
  Evidence for the pathway: by sequence model
Step 2 of 3: Adenylyl-sulfate kinase, gene cysC (Sbal_3405), UniProt A3D819, EC 2.7.1.25
  adenosine 5'-phosphosulfate + ATP = 3'-phosphoadenylyl sulfate + ADP + H(+) [RHEA:24152]
  Function: Catalyzes the synthesis of activated sulfate.
  Evidence for the pathway: by sequence model

Sub-pathway: hydrogen sulfide from sulfite (NADPH route)
Step 1 of 1: Sulfite reductase [NADPH] hemoprotein beta-component, gene cysI (Sbal_3415), UniProt A3D829, EC 1.8.1.2
  hydrogen sulfide + 3 NADP(+) + 3 H2O = sulfite + 3 NADPH + 4 H(+) [RHEA:13801]
  Cofactors: siroheme, [4Fe-4S] cluster
  Evidence for the pathway: by sequence model
